Organism: Homo sapiens

Complexes listed under this subunit:
- [this subunit] x2 [PDB; PDB:1olz]

Subunit: SEMA4D